Events in order:
1. Molecular initiating event: Increase, Reactive oxygen species [cellular level]
2. Key event: Decreased, PPAR-gamma activation [molecular level]
3. Key event: Alteration, lipid metabolism [cellular level]
4. Key event: General Apoptosis [cellular level]
5. Adverse outcome: Increase, Cancer [tissue level]

Causal links:
- Increase, Reactive oxygen species leads to Decreased, PPAR-gamma activation (adjacent, evidence high)
- Decreased, PPAR-gamma activation leads to Alteration, lipid metabolism (adjacent, evidence high)
- Alteration, lipid metabolism leads to General Apoptosis (adjacent, evidence high)
- General Apoptosis leads to Increase, Cancer (adjacent, evidence high)

Taxa (evidence): human (high), mouse (high), rat (high)
Life stages: All life stages (high)
Sex: Unspecific (high)

Name: Reactive Oxygen (ROS) formation leads to cancer via Peroxisome proliferation-activated receptor (PPAR) pathway
Adverse outcome pathway 513, AOP-Wiki. Short name: ROS formation leads to cancer via PPAR pathway

Abstract:
Reactive oxygen species (ROS) are derived from oxygen molecules and can occur as free radicals (ex. superoxide, hydroxyl, peroxyl) or non-radicals (ex. ozone, singlet oxygen). ROS production occurs via a variety of normal cellular process; however, in stress situations (ex. exposure to radiation, chemical or biological stressors) reactive oxygen species levels dramatically increase and cause damage to cellular components. In this Adverse Outcome Pathway (AOP) we focus on the Peroxisome proliferation-activated receptor (PPAR) response to increases in oxidative stress. Changes in activation rate of Peroxisome proliferation-activated receptors alter lipid metabolism, and decrease suppression of apoptosis. In this AOP we focus on the apoptosis response to cellular damage. Pathways leading to apoptosis, or single cell death, have traditionally been studied as both independent and simultaneous from pathways leading to necrosis, or tissue-wide cell death, with both overlap and distinct mechanisms (Elmore 2007). For the purposes of this AOP, we are characterizing cancer due to widespread cell-death, and recognize the complications in separating the related apoptosis and necrosis pathways.

Background:
This Adverse Outcome Pathway focuses on the key pathways in which an established molecular disruption, increased levels of reactive oxygen species (ROS), leads to increased cancer.

Development strategy:
This AOP was developed as part of an Environmental Protection Agency effort to represent putative AOPs from peer-reviewed literature which were heretofore unrepresented in the AOP-Wiki. Jeong and Choi (2020) and Jeong and Choi (2019) provided initial network analysis from microplastic stressors, guided by weight of evidence from ToxCast assays. These publications, and the work cited within, were used create and support this AOP and its respective KE and KER pages.
The AOP-wiki authors did a further evaluation of published peer-reviewed literature to provide additional evidence in support of the AOP. A companion adverse outcome pathways is planned for an additional pathway initiated by reactive oxygen species (ROS), leading to increased cancer: Increased, Reactive oxygen species leads to Increase, Inflammation.

Regulatory relevance (Increase, Cancer):
Cancer is a critical endpoint in human health risk assessment. It is embedded in regulatory frameworks for human health protection in many countries (see OSHA 2023 for examples of US regulations and European Parliament 2022 for examples of regulations in Europe).

Overall assessment:
1. Support for Biological Plausibility of Key Event Relationships: Is there a mechanistic relationship between KEup and KEdown consistent with established biological knowledge?
Key Event Relationship (KER) | Evidence Strong = Extensive understanding of the KER based on extensive previous documentation and broad acceptance.
Relationship 3092: Increased, Reactive oxygen species leads to Decreased, PPAR-gamma activation | Strong support. Increases in reactive oxygen species (ROS) have been shown to cause a variety of cellular responses including decreased PPARgamma gene expression.
Relationship 3093: Decreased, PPAR-gamma activation leads to Alteration, lipid metabolism | Strong support. Decreased PPAR gene expression have been shown to cause an alteration of lipid metabolism. PPAR-gamma acts as a nuclear signaling element that controls the transcription of a variety of genes involved in lipid catabolism and energy production pathways.
Relationship 3094: Alteration, lipid metabolism leads to General Apoptosis | Strong support. Alteration of lipid metabolism have been shown to results in abnormal cell function and activity, leading to apoptosis. Alteration of lipid metabolism leads to changes in cell lipid levels, structural changes in membranes as lipids are key components, and changes in signaling pathways affecting gene and protein expression. Loss of plasma membrane integrity due to disruptions to lipid metabolism results in cellular processes identifying cells as damaged, which acts as a signal for apoptosis.
Relationship 2977: General Apoptosis leads to Increase, Cancer | Strong support. The relationship between failure of apoptosis pathways to initiate cell death pathways and increases in cancer is broadly accepted and consistently supported across taxa.
Overall | Strong support. Extensive understanding of the relationships between events from empirical studies from a variety of taxa.

Domain of applicability:
Life Stage: The life stage applicable is all life stages.
Sex: Applies to both males and females.
Taxonomic: Appears to be present broadly, with representative studies including mammals (humans, lab mice, lab rats), telost fish, and invertebrates (cladocerans, mussels).
.

Essentiality of the key events:
Support for the essentiality of the key events can be obtained from a wide diversity of taxonomic groups, with mammals (lab ice, lab rats, human cell lines), telost fish, and invertebrates (cladocerans and mussels) particularly well-studied.
2. Essentiality of Key Events: Are downstream KEs and/or the AO prevented if an upstream KE is blocked?
Key Event (KE) | Evidence Strong = Direct evidence from specifically designed experimental studies illustrating essentiality and direct relationship between key events. Moderate = Indirect evidence from experimental studies inferring essentiality of relationship between key events due to difficulty in directly measuring at least one of key events.
MIE 1115: Increased, Reactive oxygen species | Strong support. Increased Reactive oxygen species (ROS) levels are a primary cause of decreases in PPARgamma gene expression. Evidence is available from studies of stressor exposure and resulting changes in gene expression and protein/enzyme levels.
KE 233: Decreased, PPAR-gamma activation | Strong support. The PPARgamma gene family is important in controlling rate of lipid metabolism. Evidence is available from studies of stressor exposure and resulting changes in gene expression and protein/enzyme levels.
KE 1060: Alteration, lipid metabolism | Strong support. Altered lipid metabolism, particularly resulting loss of plasma membrane integrity is a cause of apoptosis. Evidence is available from studies of stressor exposure and resulting changes in gene expression and protein/enzyme levels.
KE 1513: General Apoptosis | Moderate support. Failure of apoptosis allows cancer cells to proliferate. Evidence is available from studies of stressor exposure and resulting changes in gene expression, protein/enzyme levels, and histology.
AO 885: Increase, Cancer | Strong support. Cancer proliferates due to a variety of stressors and breakdown of multiple celluar processes. Evidence is available from studies of stressor exposure and resulting changes in gene expression, protein/enzyme levels, and histology.
Overall | Moderate to strong support. Direct evidence from empirical studies for most key events, with more inferential evidence rather than direct evidence for apoptosis.

Weight of evidence:
Path | Support
Increased, Reactive oxygen species leads to Decreased, PPAR-gamma activation | Biological plausibility is high. Representative studies have been done with mammals (El Midaoui et al. 2006; Blanquicett et al. 2010; Lu et al. 2018; Jeong and Choi 2020) fish (Wang et al. 2022).
Decreased, Decreased, PPAR-gamma activation leads to Alteration, lipid metabolism | Biological plausibility is high. Representative studies have been done with mammals (Chamorro-Garcia et al. 2018; Jeong and Choi 2020); fish (Venezia et al. 2021). For review (Tickner et al. 2001; Berger and Moller 2002; Luquet et al. 2005; Den Broeder et al. 2015).
Alteration, lipid metabolism leads to General Apoptosis | Biological plausibility is high. Representative studies have been done with mammals (Cadet et al. 2010, Gao et al. 2020); invertebrates (Avio et al. 2015). For review (Huang and Freter 2015).
General Apoptosis leads to Increase, Cancer | Biological plausibility is high. Representative studies have been done with mammals (Pavet et al. 2014; Jeong and Choi 2020). For review (Heinlein and Chang 2004; Vihervaara and Sistonen 2014).
3. Empirical Support for Key Event Relationship: Does empirical evidence support that a change in KEup leads to an appropriate change in KEdown?
Key Event Relationship (KER) | Evidence Strong = Experimental evidence from exposure to toxicant shows consistent change in both events across taxa and study conditions.
Relationship 3092: Increased, Reactive oxygen species leads to Decreased, PPAR-gamma activation | Strong support. Increases in ROS leads to decreases in PPAR gamma gene expression, primarily by examining gene expression levels.
Relationship 3093: Decreased, PPAR-gamma activation leads to Alteration, lipid metabolism | Strong support. Decreases in PPAR gamma expression leads to alteration of lipid metabolism, primarily by assessing lipid content and levels of energy metabolites.
Relationship 3094: Alteration, lipid metabolism leads to General Apoptosis | Strong support. Altered lipid metabolism leads to apoptosis; problems with lipid metabolism lead to abnormal cells, triggering apoptosis pathways.
Relationship 2977: General Apoptosis leads to Increase, Cancer | Strong support. Mechanistic studies show that failure for apoptosis to eliminate cancer cells allows increases in cancer proliferation.
Overall | Strong support. Evidence from empirical studies shows consistent change in both events from a variety of taxa.
For overview of the biological mechanisms involved in this AOP, see Liu et al. (2015) and Jeong and Choi (2020); their studies analyzed ToxCast in vitro assays of mammalian acute toxicity data to identify correlations between toxicity pathways and chemical stressors, providing support for the key event relationships represented here.

Known modulating factors:
Modulating Factor (MF) | Influence or Outcome | KER(s) involved
| |

References:
Avio, C.G., Gorbi, S., Milan, M., Benedetti, M., Fattorini, D., D’Errico, G., Pauletto, M., Bargelloni, L., and Regoli, F. 2015. Pollutants bioavailability and toxicological risk from microplastics to marine mussels. Environmental Pollutants 198: 211-222.
Berger, J. and Moller, D. 2002. The mechanisms of action of PPARS. Annual Review of Medicine 53: 409-435.
Blanquicett, C., Kang, B-Y., Ritzenthaler, J.D. Jones, D.P., and Hart, C.M. 2010. Free Radical Biology and Medicine 48: 1618-1625.
Den Broeder, M.J., Kopylova, V.A., Kamminga, L.M. Legler, J. 2015. Zebrafish as a model to study the role of peroxisome proliferating-activated receptors in adipogenesis and obesity. PPAR Research 2015: 358029.
Cadet, J.L., Jayanthi, S., McCoy, M.T., Beauvais, G., and Cai, N.S. 2010. Dopamine D1 receptors, regulation of gene expression in the brain, and neurogeneration. CNS Neurological Disorders - Drug Targets 9: 526-538.
Chamorro-Garcia, R., Shoucri, B.M., Willner, S., Kach, H., Janesick, A., and Blumberg, B. 2018. Effect of perinatal exposure to dibutyltin chloride on fat and glucose metabolism in mice, and molecular mechanisms, in vitro. Environmental Health Perspectives 126: 057006.
El Midaoui, A., Wu, L., Wang, R., and de Champlain, J. 2006. Modulation of cardiac and aortic peroxisome proliferator-activated receptor-gamma expression by oxidative stress in chronically glucose-fed rats. American Journal of Hypertension 19: 407-412.
Gao, L., Xu, Z., Huang, Z., Tang, Y., Yang, D., Huang, J., He, L., Liu, M., Chen, Z., and Teng, Y. 2020. CPI-613 rewires lipid metabolism to enhance pancreatic cancer apoptosis via the AMPK-ACC signaling. 39: 73.
Heinlein, C.A. and Chang, C. 2004. Androgen receptor in prostate cancer. Endocrine Reviews 25: 276-308.
Huang, C. and Freter, C. 2015. Lipid metabolism, apoptosis and cancer therapy. International Journal of Molecular Sciences 16: 924-949.
Jeong, J. and Choi, J. 2019. Adverse outcome pathways potentially related to hazard identification of microplastics based on toxicity mechanisms. Chemosphere 231: 249-255.
Jeong, J. and Choi, J. 2020. Development of AOP relevant to microplastics based on toxicity mechanisms of chemical additives using ToxCast™ and deep learning models combined approach. Environment International 137:105557.
Liu, J., Mansouri, K., Judson, R.S., Martin, M.T., Hong, H., Chen, M., Xu, X., Thomas, R.S., and Shah, I. 2015. Predicting hepatoxicity using ToxCast in vitro bioactivity and chemical structure. Chemical Research in Toxicology 28: 738-751.
Lu, L., Wan, Z., Luo, T., Fu, Z., and Jin, Y. 2018. Polystyrene microplastics induce microbiota dysbiosis and hepatic lipid metabolism disorder in mice. Science of the Total Environment 631-632: 449-458.
Luquet, S., Gaudel, C., Holst, D., Lopez-Soriano, J., Jehl-Pietri, C., Fredenrich, A., and Grimaldi, P.A. 2005. Roles of PPAR delta in lipid absorption and metabolism: A new target for the treatment of type 2 diabetes. Biochimica and Biophysica Acta 1740: 313-317.
Pavet, V., Shlyakhtina, Y., He, T., Ceschin, D.G., Kohonen, P., Perala, M., Kallioniemi, O., and Gronemeyer, H. 2014. Plasminogen activator urokinase expression reveals TRAIL responsiveness and support fractional survival of cancer cells. Cell Death and Disease 5: e1043.
Tickner, J.A., Schettler, T., Guidotti, T., Mccally, M., and Rossi, M. 2001. Health risks posed by used of di-2-ethylhexyl phthalate (DEHP) in PVC medical devices: A critical review. American Journal of Industrial Medicine 39: 100-111.
Venezia, O., Islam, S., Cho, C., Timme-Laragy, A.R., and Sant, K.E. 2021. Modulation of PPAR signaling disrupts pancreas development in the zebrafish, Danio rerio. Toxicology and Applied Pharmacology 426: 115653.
Vihervaara, A. and Sistonen, L. 2014. HSF1 at a glance. Journal of Cell Scientce 127: 261-266.
Wang, X., Ma, Q., Chen, L. Wu, H., Chen, L.-Q., Qiao, F., Luo, Y., Zhang, M.-L., and Du, Z.-Y. 2022. Peroxisome proliferator-activated receptor gamma is essential for stress adaptation by maintaining lipid homeostatis in female fish. Biochimica et Biophysica Acta – Molecular and Cell Biology of Lipids 1867: 159162.